Selenocysteinyl-tRNA(Sec) biosynthesis in Escherichia coli O9:H4 (strain HS)

Class: Aminoacyl-tRNA biosynthesis

Sub-pathway: L-seryl-tRNA(Sec) from L-serine and tRNA(Sec)
Step 1 of 1: Serine--tRNA ligase, gene serS (EcHS_A0998), UniProt A7ZYJ7, EC 6.1.1.11
  tRNA(Ser) + L-serine + ATP = L-seryl-tRNA(Ser) + AMP + diphosphate + H(+) [RHEA:12292]
  tRNA(Sec) + L-serine + ATP = L-seryl-tRNA(Sec) + AMP + diphosphate + H(+) [RHEA:42580]
  Location: Cytoplasm
  Evidence for the pathway: by sequence model

Sub-pathway: selenocysteinyl-tRNA(Sec) from L-seryl-tRNA(Sec) (bacterial route)
Step 1 of 1: L-seryl-tRNA(Sec) selenium transferase, gene selA (EcHS_A3796), UniProt A8A651, EC 2.9.1.1
  L-seryl-tRNA(Sec) + selenophosphate + H(+) = L-selenocysteinyl-tRNA(Sec) + phosphate [RHEA:22728]
  Cofactors: pyridoxal 5'-phosphate
  Location: Cytoplasm
  Function: Converts seryl-tRNA(Sec) to selenocysteinyl-tRNA(Sec) required for selenoprotein biosynthesis.
  Evidence for the pathway: by sequence model
